Relations of Homo sapiens ARHGAP27P1 in Comparative Toxicogenomics Database, through Pathway Commons
Pathway Commons computed the links between genes from records about chemicals. Many just mean that two genes share a chemical or a treatment in the cited papers.

ARHGAP27P1 has its state changed by AQP7 [PMID 11972053, 32406909]; AQP9 [PMID 11972053, 19341753, 32406909]; AS3MT [PMID 28537708, 32406909]; CTSL [PMID 23968587, 32406909]; GSTO1 [PMID 16930657, 32406909]; PNP [PMID 12928150, 19248796, 32406909]; SLCO1B1 [PMID 16479312, 32406909].
ARHGAP27P1 is affected by 17beta-estradiol [PMID 31614463]; CH-223191 [PMID 28655636]; arsenite(3-) [PMID 32406909]; leflunomide [PMID 28988120]; valproic acid [PMID 29154799].
ARHGAP27P1 is in a complex with G3BP1.